2,5-dimethylfuran
Rattus norvegicus, Comparative Toxicogenomics Database, MeSH C037555

Effects on cell and tissue processes:
- 2,5-dimethylfuran inhibits the reaction [NADP results in increased membrane lipid catabolic process], in Epidermis, Microsomes (PMID 6619568)
- 2,5-dimethylfuran inhibits the reaction [Naproxen results in increased membrane lipid catabolic process], in Microsomes, Liver (PMID 7718302)
